Mechanobiological Implications of Cancer Progression in Space
Mechanobiological Implications of Cancer Progression in Space. Hyondeog Kim, et al. Front Cell Dev Biol. 2021;9:740009. PMC8692837, F3

Cancer affected by three representative altered environmental conditions in space: decompression, radiation, and microgravity. (A) Decompression of oxygen activates HIF-1α expression and forms a DNA binding complex with CBP/p300 to VEGF gene transcripts, which have pro-angiogenesis and wound-repair functions. (B) Microgravity upregulated the expression of cell-to-cell junction proteins, such as IGPR-1 and E-cadhrin, which have barrier functions in drug resistance. (C) Radiation in space triggers the Wnt signaling pathway, and accumulated β-catenin bind to T-cell factor/lymphoid enhancer factor family (TCF/LEF), leading to transcription of EphB/EphrinB, which regulates cell migration and cytoskeletal dynamics.

Candidate Homo sapiens genes, from OCR of the figure and alias matching: CTNNB1, TCF4, LEF1, LRP6, LRP5, APC, EPHB2, EPHB3
Candidate Mus musculus genes, from OCR of the figure and alias matching: Hif1a, Ps, Ctnnb1, Tcf4, Lef1, Lrp6, Lrp5, Apc, Ephb2, Ephb3
